D-glyceric aciduria
KEGG disease H02380
Category: Congenital disorder of metabolism

D-glyceric aciduria is a rare inborn error of serine and fructose metabolism. Most affected individuals have presented with neurological symptoms. It has been reported that mutations in GLYCTK gene encoding D-glycerate kinase cause this disease.

[Genes]
* GLYCTK (glycerate kinase)

[Pathways]
* Pentose phosphate pathway (hsa00030)
* Glycine, serine and threonine metabolism (hsa00260)
* Glyoxylate and dicarboxylate metabolism (hsa00630)
* Glycerolipid metabolism (hsa00561)

[Classification]
* Human diseases > Congenital disorders of metabolism > Congenital disorders of amino acid metabolism
* Human diseases in ICD-11 classification > 05 Endocrine, nutritional or metabolic diseases > Metabolic disorders > Inborn errors of metabolism > 5C50  Inborn errors of amino acid or other organic acid metabolism

[Cross-references]
* ICD-11: 5C50.7Y
* ICD-10: E74.8
* MeSH: C535767
* OMIM: 220120

[References]
* Bonham JR et al. D(+)-glyceric aciduria: etiology and clinical consequences. Pediatr Res 28:38-41 (1990) PMID:2165585
* Sass JO et al. D-glyceric aciduria is caused by genetic deficiency of D-glycerate kinase (GLYCTK). Hum Mutat 31:1280-5 (2010) doi:10.1002/humu.21375
